alkan-1-ol dehydrogenase (acceptor)
Rhea reaction RHEA:14685

Enzyme classification: EC 1.1.99.20, alkan-1-ol dehydrogenase (acceptor)
Equation: a primary alcohol + A = an aldehyde + AH2
Left side:
- a primary alcohol [primary alcohol]: CHEBI:15734; formula CH3OR, charge 0; SMILES *CO
- A [hydrogen acceptor]: CHEBI:13193; formula R, charge 0; SMILES *
Right side:
- an aldehyde [aldehyde]: CHEBI:17478; formula CHOR, charge 0; SMILES *C=O
- AH2 [hydrogen donor]: CHEBI:17499; formula H2R, charge 0; SMILES [H]*[H]
Reaction SMILES (left to right): *C([H])([H])O.*>>*C([H])=O.[H]*[H]
Status: approved, chemically balanced.
Gene Ontology function: GO:0047645 alkan-1-ol dehydrogenase (acceptor) activity
Cross-references: MetaCyc ALKAN-1-OL-DEHYDROGENASE-ACCEPTOR-RXN; KEGG R00639
Comment: Published in: "Identification of reaction-products of polyethylene-glycol dehydrogenase." Kawai, F., Kimura, T., Tani, Y., Yamada, H., Ueno, T. and Fukami, H. Agric. Biol. Chem. 47 (1983) 1669–1671. "Identification of the prosthetic group and further characterization of a novel enzyme, polyethylene-glycol dehydrogenase." Kawai, F., Yamanaka, H., Ameyama, M., Shinagawa, E., Matsushita, K. and Adachi, O. Agric. Biol. Chem. 49 (1985) 1071–1076.
General form of 13 reaction(s):
- a primary alcohol + NAD(+) = an aldehyde + NADH + H(+) (RHEA:10736)
- a primary alcohol + NADP(+) = an aldehyde + NADPH + H(+) (RHEA:15937)
- 4-pyridoxate + A = 5-formyl-3-hydroxy-2-methylpyridine-4-carboxylate + AH2 (RHEA:17085)
- a primary alcohol + O2 = an aldehyde + H2O2 (RHEA:19829)
- ethanol + A = acetaldehyde + AH2 (RHEA:33567)
- methanol + A = formaldehyde + AH2 (RHEA:33571)
- N,N-dimethyl-4-nitrosoaniline + a primary alcohol = 4-(hydroxylamino)-N,N-dimethylaniline + an aldehyde (RHEA:48076)
- a primary alcohol + 2 Fe(III)-[cytochrome c] = an aldehyde + 2 Fe(II)-[cytochrome c] + 2 H(+) (RHEA:51020)
- 2 oxidized [azurin] + a primary alcohol = 2 reduced [azurin] + an aldehyde + 2 H(+) (RHEA:51148)
- (E)-4-coumaroyl alcohol + A = (E)-4-coumaraldehyde + AH2 (RHEA:76451)
- (E)-coniferol + A = (E)-coniferaldehyde + AH2 (RHEA:76455)
- (E)-sinapyl alcohol + A = (E)-sinapaldehyde + AH2 (RHEA:76459)
- 4-O-(beta-D-glucosyl)-(E)-coniferol + A = 4-O-(beta-D-glucosyl)-4-(E)-coniferyl aldehyde + AH2 (RHEA:76463)

Enzymes curated in Swiss-Prot (2 proteins, 2 organisms):
- Ectopseudomonas oleovorans (Pseudomonas oleovorans): alkJ, Alcohol dehydrogenase [acceptor] (Q00593)
- Pseudomonas putida (Arthrobacter siderocapsulatus): alkJ, Alcohol dehydrogenase [acceptor] (Q9WWW2)
